Relations of Homo sapiens ORC3 in Comparative Toxicogenomics Database, through Pathway Commons
This database curates links between chemicals and genes. Its gene-to-gene pairs are inferred by rule, often only because both genes are linked to the same chemical, so the cited papers may not show a direct effect.

ORC3 has its state changed by OGA.
ORC3 is affected by 2,3,7,8-tetrachlorodibenzodioxine [PMID 18495758, 21632981]; 2-methylcholine [PMID 21179406]; 4,4'-sulfonyldiphenol [PMID 31601247]; CGP 52608 [PMID 28238834]; N(alpha)-methyl-L-tryptophan [PMID 31054353]; all-trans-retinoic acid [PMID 33167477]; aristolochic acid A [PMID 33212167]; azoxystrobin [PMID 33512557]; cannabidiol [PMID 27918106]; cisplatin [PMID 33545341]; cobalt dichloride [PMID 19320972]; copper(II) sulfate [PMID 19549813]; cyclosporin A [PMID 20106945, 27989131]; deguelin [PMID 33512557]; dicrotophos [PMID 28302478]; doxorubicin [PMID 29803840]; enzyme inhibitor [PMID 23301498]; ivermectin [PMID 32959892]; paracetamol [PMID 22230336]; picoxystrobin [PMID 33512557]; sodium arsenite [PMID 17879257]; sunitinib [PMID 31533062]; urethane [PMID 28818685]; valproic acid [PMID 29154799].
ORC3 is in a complex with RORA.